tRNA thiolation regulating the metabolic state of the cell
A tRNA modification balances carbon and nitrogen metabolism by regulating phosphate homeostasis. Ritu Gupta, et al. eLife. 2019;8:e44795. PMC6688859, F8

WT cells (which have a functional tRNA thiolation machinery) in amino acid (methionine and cysteine) replete conditions have high amounts of thiolated tRNAs. In these cells, carbon flux coupled with amino acid utilization is towards nucleotide biosynthesis. Sufficient nucleotide levels support growth, and proper cell cycle progression, and reflect an overall ‘growth’ metabolic state. The absence of the tRNA thiolation machinery results in non-thiolated tRNAs, and here carbon flux is driven away from nucleotide synthesis and towards storage carbohydrates, with a concurrent accumulation of amino acids. This metabolic rewiring in these mutants is due to reduced expression of genes involved in phosphate-responsive signalling pathway (a dampened PHO response), which results in a phosphate-limited state. Due to this restricted phosphate availability in the thiolation mutants, these cells attempt to restore intracellular phosphate levels through a metabolic rewiring, via Tps2-dependent trehalose synthesis, accompanied by phosphate release. Thus, despite the absence of carbon or nitrogen (amino acid) starvation, the tRNA thiolation mutants exhibit an overall metabolic signature of a ‘starved state’, with decreased nucleotide synthesis and delayed cell cycle progression. Key: Pho: phosphate transporters, Pi: inorganic phosphate, PPP: Pentose Phosphate Pathway, cys: cysteine, met: methionine.
